Z-Z:*-S2a:S2a-S2a
KEGG reaction class RC02499 (atom-type changes at the reaction centre, the different atoms and the matched atoms)

[Substrate-product pairs]
  Selenodiglutathione / Glutathioselenol

[Reactions]
  Selenodiglutathione + Glutathione <=> Glutathioselenol + Glutathione disulfide (R09368)

[Pathways]
  Selenocompound metabolism (rn00450)
